Curated chemical-gene interactions, Comparative Toxicogenomics Database
Organism: Homo sapiens

The compound results in increased expression of mRNA:
- SLC2A2 (PMID 36156098)

Interactions in context:
- the compound inhibits the reaction [manganese chloride results in increased expression of SOD2 mRNA] (PMID 10328827)
- the compound inhibits the reaction [manganese chloride results in increased expression of SOD2 protein] (PMID 10328827)
- the compound inhibits the reaction [SOD2 protein results in increased susceptibility to Carmustine] (PMID 8877099)

Effects on cell and tissue processes:
- the compound inhibits the reaction [SOD2 protein results in increased negative regulation of NF-kappaB transcription factor activity], in Breast, Cell Line, Tumor (PMID 9837861)
- the compound inhibits the reaction [Carmustine results in increased positive regulation of cell death], in Neuroglia, Cell Line, Tumor (PMID 8877099)

Compound: Pyruvates (MeSH D011773)
